MNXR206797: reaction in the MetaNetX namespace

Reaction: 2 D-glucuronate (MNXM1105765) + rosuvastatin-5S-lactone (MNXM1583047) = rosuvastatin-glucuronide (MNXM1583046)
Mass and charge balanced.

The same reaction in each source database:
- VMH RSVLAChv: rosuvastatin-glucuronide => 2 D-glucuronate + rosuvastatin-5S-lactone
